iZ_1308: Tyrosine, Tryptophan, and Phenylalanine Metabolism
Organism: Escherichia coli O157:H7 str. EDL933
23 reactions and 24 genes.

- D-Erythrose 4-phosphate + H2O + Phosphoenolpyruvate -> 2-Dehydro-3-deoxy-D-arabino-heptonate 7-phosphate + Phosphate in the cytosol. 3-deoxy-D-arabino-heptulosonate 7-phosphate synthetase (EC 2.5.1.54), encoded by aroF or aroG or aroH. Rhea 14718, 14719; KEGG R01826; MetaNetX MNXR97218.
- 2-Dehydro-3-deoxy-D-arabino-heptonate 7-phosphate -> 3-Dehydroquinate + Phosphate in the cytosol. 3-dehydroquinate synthase (EC 4.2.3.4), encoded by aroB. Rhea 21968, 21970; KEGG R03083; MetaNetX MNXR97447.
- 3-Dehydroquinate -> 3-Dehydroshikimate + H2O in the cytosol. 3-dehydroquinate dehydratase, irreversible (EC 4.2.1.10), encoded by aroD. Rhea 21099, 21097; KEGG R03084; MetaNetX MNXR97449.
- 3-Dehydroshikimate + H+ + NADPH <-> NADP+ + Shikimate in the cytosol. Shikimate dehydrogenase (EC 1.1.1.25, 1.1.1.282), encoded by ydiB or aroE. Rhea 17739, 17738; KEGG R02413; MetaNetX MNXR104378.
- ATP + Shikimate -> ADP + H+ + Shikimate 5-phosphate in the cytosol. Shikimate kinase (EC 2.7.1.71), encoded by aroK or aroL. Rhea 13121, 13122; KEGG R02412; MetaNetX MNXR104379.
- Phosphoenolpyruvate + Shikimate 5-phosphate <-> 5-O-(1-Carboxyvinyl)-3-phosphoshikimate + Phosphate in the cytosol. 3-phosphoshikimate 1-carboxyvinyltransferase (EC 2.5.1.19), encoded by aroA. Rhea 21259, 21257; KEGG R03460; MetaNetX MNXR103226.
- 5-O-(1-Carboxyvinyl)-3-phosphoshikimate -> Chorismate + Phosphate in the cytosol. Chorismate synthase (EC 4.2.3.5), encoded by aroC. Rhea 21020, 21023; KEGG R01714; MetaNetX MNXR96709.
- Chorismate -> Prephenate in the cytosol. Chorismate mutase (EC 5.4.99.5), encoded by pheA or tyrA. Rhea 13897, 13899; KEGG R01715; MetaNetX MNXR96708.
- NAD+ + Prephenate -> 3-(4-Hydroxyphenyl)pyruvate + CO2 + NADH in the cytosol. Prephenate dehydrogenase (EC 1.3.1.12), encoded by tyrA. Rhea 13872, 13870; KEGG R01728; MetaNetX MNXR103121.
- 2-Oxoglutarate + L-Tyrosine <-> 3-(4-Hydroxyphenyl)pyruvate + L-Glutamate in the cytosol. Tyrosine transaminase (EC 2.6.1.57, 2.6.1.5, 2.6.1.9, 2.6.1.1), encoded by tyrB or aspC. Rhea 15094, 15096; KEGG R00734; MetaNetX MNXR105000.
- 2-Oxoglutarate + L-Phenylalanine <-> L-Glutamate + Phenylpyruvate in the cytosol. Phenylalanine transaminase (EC 2.6.1.57, 2.6.1.5, 2.6.1.9, 2.6.1.1), encoded by tyrB or aspC or ilvE. Rhea 25153, 25155; KEGG R00694; MetaNetX MNXR126234.
- H+ + Prephenate -> CO2 + H2O + Phenylpyruvate in the cytosol. Prephenate dehydratase (EC 4.2.1.91, 4.2.1.51), encoded by pheA. Rhea 21648, 21649; KEGG R01373; MetaNetX MNXR126086.
- Chorismate + L-Glutamine -> Anthranilate + L-Glutamate + H+ + Pyruvate in the cytosol. Anthranilate synthase (EC 4.1.3.27), encoded by trpD and Z2546m. Rhea 21734, 21733; KEGG R00986; MetaNetX MNXR95843.
- Acetyl-CoA + Anthranilate -> N-Acetylanthranilate + CoA in the cytosol. Acetyl-CoA:anthranilate acetyltransferase, encoded by Z2250. Rhea 28551, 28550; MetaNetX MNXR95213.
- Anthranilate + 5-Phospho-alpha-D-ribose 1-diphosphate -> Diphosphate + N-(5-Phospho-D-ribosyl)anthranilate in the cytosol. Anthranilate phosphoribosyltransferase (EC 2.4.2.18), encoded by trpD. Rhea 11771, 11770; KEGG R01073; MetaNetX MNXR95842.
- N-(5-Phospho-D-ribosyl)anthranilate -> 1-(2-Carboxyphenylamino)-1-deoxy-D-ribulose 5-phosphate in the cytosol. Phosphoribosylanthranilate isomerase (irreversible) (EC 5.3.1.24), encoded by trpC. Rhea 21543, 21542; KEGG R03509; MetaNetX MNXR103156.
- 1-(2-Carboxyphenylamino)-1-deoxy-D-ribulose 5-phosphate + H+ -> C'-(3-Indolyl)-glycerol 3-phosphate + CO2 + H2O in the cytosol. Indole-3-glycerol-phosphate synthase (EC 4.1.1.48), encoded by trpC. Rhea 23476, 23479; KEGG R03508; MetaNetX MNXR100814.
- C'-(3-Indolyl)-glycerol 3-phosphate -> Glyceraldehyde 3-phosphate + Indole in the cytosol. Tryptophan synthase (indoleglycerol phosphate) (EC 4.1.2.8, 4.2.1.20), encoded by trpA and trpB. Rhea 14082, 14081; KEGG R02340; MetaNetX MNXR99889.
- Indole + L-Serine -> H2O + L-Tryptophan in the cytosol. Tryptophan synthase (indole) (EC 4.2.1.122, 4.2.1.20), encoded by trpA and trpB. Rhea 26436, 26435; KEGG R00674; MetaNetX MNXR104946.
- H2O + L-Tryptophan <-> Indole + Ammonium + Pyruvate in the cytosol. Tryptophanase (L-tryptophan) (EC 4.1.99.1), encoded by tnaA. Rhea 19556, 19553; KEGG R00673; MetaNetX MNXR104941.
- C'-(3-Indolyl)-glycerol 3-phosphate + L-Serine -> Glyceraldehyde 3-phosphate + H2O + L-Tryptophan in the cytosol. Tryptophan synthase (indoleglycerol phosphate) (EC 4.2.1.20), encoded by trpA and trpB. Rhea 10535, 10533; KEGG R02722; MetaNetX MNXR104343.
- NAD+ + Quinate <-> 3-Dehydroquinate + 2 H+ + NADH in the cytosol. Quinate dehydrogenase (EC 1.1.1.24, 1.1.1.282), encoded by ydiB. Rhea 22365, 22367; KEGG R01872; MetaNetX MNXR103398.
- H2O + Phosphotyrosine -> Phosphate + L-Tyrosine in the periplasm. Phospho-L-tyrosine phosphatase (periplasmic), encoded by aphA. Rhea 30866, 30863; MetaNetX MNXR104998.